MNXR119190: protein-N(pi)-phosphohistidine--L-sorbose phosphotransferase

Reaction: L-sorbofuranose 1-phosphate (MNXM149099) [side 1] + an [HPr]-L-histidine (MNXM162244) [side 1] = an [HPr protein]-Npi-phospho-L-histidine (MNXM162243) [side 1] + L-sorbofuranose (MNXM3293) [side 2]
Mass and charge balanced. Transport between compartments.
EC numbers: 2.7.1.206 (protein-N(pi)-phosphohistidine--L-sorbose phosphotransferase)

The same reaction in each source database:
- MetaCyc RXN-15173: an [HPr protein]-Npi-phospho-L-histidine [inside] + L-sorbofuranose [outside] => L-sorbofuranose 1-phosphate [inside] + an [HPr]-L-histidine [inside]
